# VAMP5
Organism: Homo sapiens
Identifier: O95183
Protein name: Vesicle-associated membrane protein 5

Regulation collected from pathway and interaction resources:
- AR (Androgen receptor) regulates transcription of VAMP5 [HTRIdb; PMID 20610535]
- HIF1A (Hypoxia-inducible factor 1-alpha) regulates transcription of VAMP5 [HTRIdb; PMID 19828020]
- Binding partners, no direction known: ERGIC3 [HINT, HuRI, IntAct; PMID 33961781, 36949045, 32296183]; GPX8 [HINT, HuRI; PMID 30833792]; SNAP29 [HINT, HuRI, IntAct; PMID 30833792, 33961781, 25416956, 32296183]; STX16 [HINT, HuRI, IntAct; PMID 30833792, 33961781, 25416956]; STX4 [HINT, HuRI, IntAct; PMID 30833792, 33961781, 25416956, 32296183]; STX5 [HINT, HuRI, IntAct; PMID 30833792, 33961781, 32296183]; STX8 [HINT, HuRI, IntAct; PMID 30833792, 33961781, 32296183]

Intercellular roles and location: intracellular, plasma membrane, plasma membrane transmembrane, transmembrane, transmembrane predicted